The histidine biosynthetic pathway in Arabidopsis
Histidine Biosynthesis. Robert A. Ingle. Arabidopsis Book. 2011;9:e0141. PMC3266711, F2

The histidine biosynthetic pathway in Arabidopsis. Abbreviations used for enzyme names are indicated in parentheses, and the corresponding Arabidopsis gene names and AGI codes are shown in blue. Allosteric inhibition of ATP-PRT activity by L-His is indicated in red. Abbreviations used for intermediates are: PRPP (5′-phosphoribosyl-1-pyrophosphate), PRATP (N′-5′-phosphoribosyl-ATP), PRAMP (N′-5′-phosphoribosyl-AMP), ProFAR (N′-[(5′-phosphoribosyl)formimino]-5-aminoimidazole-4-carboxamide) ribonucleotide, PRFAR (N′-[(5-phosphoribulosyl)formimino]-5-aminoimidazole-4-carboxamide) ribonucleotide, IGP (imidazole glycerol-phosphate), IAP (imidazole acetol-phosphate), AICAR (5′-phosphoribosyl-4-carboximide-5-aminoimidazole) and 2-OG (2-oxoglutarate). Hyperlinks to chemical structures and TAIR locus pages are provided.
